# PSCA
Organism: Homo sapiens
Identifier: O43653
Protein name: Prostate stem cell antigen

Regulation collected from pathway and interaction resources:
- AR (Androgen receptor) induces transcription of PSCA [ExTRI, NTNU.Curated, TRRUST; PMID 23330817, 23397433]
- YY1 (Transcriptional repressor protein YY1) induces transcription of PSCA [ExTRI, NTNU.Curated; PMID 22536409]

Intercellular roles and location: cell surface, ecm, intracellular, plasma membrane, receptor regulator, transmembrane